Target: ZDHHC22
Organism: Homo sapiens
Identifier: Q8N966
Protein name: Palmitoyltransferase ZDHHC22

Regulation collected from pathway and interaction resources:
1. Binding partners, no direction known: TRIM59 [HuRI, IntAct; PMID 25416956, 29892012, 31515488, 32296183]

Intercellular roles and location: intracellular, transmembrane